Biogenesis of miR-451
3′ RNA Uridylation in Epitranscriptomics, Gene Regulation, and Disease. Miriam R. Menezes, et al. Front Mol Biosci. 2018;5:61. PMC6053540, F4

Biogenesis of miR-451. (A) Sequence and secondary structure of human pre-miR-451. The location of Drosha and Ago2 cleavage are noted. Uridylation and 3′ trimming ultimately give rise to mature miR-451 as denoted in red font. (B) Biogenesis of miR-451 compared to canonical miRNA biogenesis. Compared to the canonical pathway wherein pre-miRNA is processed by Dicer, miR-451 undergoes Ago-2 cleavage that allows for processing to yield mature miR-451 independently of Dicer.

Candidate Homo sapiens genes, from OCR of the figure and alias matching: DROSHA, GC, AGO2
